Pathway figure: Pathway Switching Explains the Sharp Response Characteristic of Hypoxia Response Network
Paper: Pathway Switching Explains the Sharp Response Characteristic of Hypoxia Response Network. Yihai Yu, et al. PLoS Comput Biol. 2007 Aug;3(8):e171. PMC1963493, F5

Caption: Through p 1, HIFα is degraded directly by k 2. In p 7, HIFα first binds with PHD after synthesis. HIFα:PHD is then dissociated into PHD and HIFαOH with the participation of oxygen. HIFαOH then binds with VHL to form HIFαOH:VHL. Finally, the dissociation of HIFαOH:VHL concludes HIFα degradation. The pathway p 9 differs from p 7 only in that HIFα first binds with ARNT after synthesization.
